References for The Unnexin (Unx) Family (TC 1.A.138)
====================================================

Güiza, J., F. Solís, B. Valenzuela, D. Arancibia, P. Zamorano, J. González, J. Saavedra, A. Neely, M. Salgado, A.D. Martínez, J.C. Sáez, and J.L. Vega. (2023). Unnexin is a protein subunit of a large-pore channel expressed by unicellular organisms. Proc. Natl. Acad. Sci. USA 120: e2307898120.